SMCP (sperm mitochondria-associated cysteine-rich protein)
Signalling relations curated in SPIKE. Organism: Homo sapiens.

- Interacts with: KRTAP4-12 (IP) [PMID 16189514, 16713569]; PLSCR1 (Y2H) [PMID 17145710]